Protein glycosylation in Gallus gallus (Chicken)

Class: Protein modification

Member: Dolichyl pyrophosphate Man9GlcNAc2 alpha-1,3-glucosyltransferase, gene ALG6, UniProt Q802T2, EC 2.4.1.267
  an alpha-D-Man-(1->2)-alpha-D-Man-(1->2)-alpha-D-Man-(1->3)-[alpha-D-Man-(1->2)-alpha-D-Man-(1->3)-[alpha-D-Man-(1->2)-alpha-D-Man-(1->6)]-alpha-D-Man-(1->6)]-beta-D-Man-(1->4)-beta-D-GlcNAc-(1->4)-alpha-D-GlcNAc-diphospho-di-trans,poly-cis-dolichol + a di-trans,poly-cis-dolichyl beta-D-glucosyl phosphate => an alpha-D-Glc-(1->3)-alpha-D-Man-(1->2)-alpha-D-Man-(1->2)-alpha-D-Man-(1->3)-[alpha-D-Man-(1->2)-alpha-D-Man-(1->3)-[alpha-D-Man-(1->2)-alpha-D-Man-(1->6)]-alpha-D-Man-(1->6)]-beta-D-Man-(1->4)-beta-D-GlcNAc-(1->4)-alpha-D-GlcNAc-diphospho-di-trans,poly-cis-dolichol + a di-trans,poly-cis-dolichyl phosphate + H(+) [RHEA:30635]
  Location: Endoplasmic reticulum membrane; Multi-pass membrane protein
  Evidence for the pathway: by similarity
Member: Glycoprotein-N-acetylgalactosamine 3-beta-galactosyltransferase 1, gene C1GALT1, UniProt Q5F3G7, EC 2.4.1.122
  an N-acetyl-alpha-D-galactosaminyl derivative + UDP-alpha-D-galactose = a beta-D-galactosyl-(1->3)-N-acetyl-alpha-D-galactosaminyl derivative + UDP + H(+) [RHEA:15621]
  Cofactors: Mn(2+)
  Location: Membrane; Single-pass type II membrane protein
  Function: Glycosyltransferase that generates the core 1 O-glycan Gal-beta1-3GalNAc-alpha1-Ser/Thr (T antigen), which is a precursor for many extended O-glycans in glycoproteins.
  Evidence for the pathway: by similarity
Member: Dolichyl-diphosphooligosaccharide--protein glycosyltransferase subunit DAD1, gene DAD1, UniProt O13113
  Location: Endoplasmic reticulum membrane; Multi-pass membrane protein
  Function: Subunit of the oligosaccharyl transferase (OST) complex that catalyzes the initial transfer of a defined glycan (Glc(3)Man(9)GlcNAc(2) in eukaryotes) from the lipid carrier dolichol-pyrophosphate to an asparagine residue within an Asn-Xaa-Ser/Thr consensus motif in nascent polypeptide chains, the first step in protein N-glycosylation. N-glycosylation occurs cotranslationally and the complex associates with the Sec61 complex at the channel-forming translocon complex that mediates protein translocation across the endoplasmic reticulum (ER). All subunits are required for a maximal enzyme activity.
  Evidence for the pathway: by similarity
Member: Dolichyl-diphosphooligosaccharide--protein glycosyltransferase 48 kDa subunit, gene DDOST, UniProt P48440
  Location: Endoplasmic reticulum. Endoplasmic reticulum membrane; Single-pass type I membrane protein
  Function: Subunit of the oligosaccharyl transferase (OST) complex that catalyzes the initial transfer of a defined glycan (Glc(3)Man(9)GlcNAc(2) in eukaryotes) from the lipid carrier dolichol-pyrophosphate to an asparagine residue within an Asn-Xaa-Ser/Thr consensus motif in nascent polypeptide chains, the first step in protein N-glycosylation (By similarity). N-glycosylation occurs cotranslationally and the complex associates with the Sec61 complex at the channel-forming translocon complex that mediates protein translocation across the endoplasmic reticulum (ER). All subunits are required for a maximal enzyme activity (By similarity). Required for the assembly of both SST3A- and SS3B-containing OST complexes (By similarity).
  Evidence for the pathway: by similarity
Member: Ectonucleoside triphosphate diphosphohydrolase 5, gene ENTPD5, UniProt E1C1L6, EC 3.6.1.6
  a ribonucleoside 5'-diphosphate + H2O => a ribonucleoside 5'-phosphate + phosphate + H(+) [RHEA:36799]
  GDP + H2O => GMP + phosphate + H(+) [RHEA:22156]
  UDP + H2O => UMP + phosphate + H(+) [RHEA:64876]
  IDP + H2O => IMP + phosphate + H(+) [RHEA:35207]
  CDP + H2O => CMP + phosphate + H(+) [RHEA:64880]
  ADP + H2O => AMP + phosphate + H(+) [RHEA:61436]
  Cofactors: Ca(2+), Mg(2+)
  Location: Endoplasmic reticulum. Secreted
  Evidence for the pathway: by similarity
Member: Globoside alpha-1,3-N-acetylgalactosaminyltransferase 1, gene GBGT1, UniProt Q5ZLK4, EC 2.4.1.-
  Cofactors: Mn(2+)
  Location: Golgi apparatus membrane; Single-pass type II membrane protein
  Function: May catalyze the formation of some glycolipid via the addition of N-acetylgalactosamine (GalNAc) in alpha-1,3-linkage to some substrate. Glycolipids probably serve for adherence of some pathogens (By similarity).
Member: Xylosyl- and glucuronyltransferase LARGE1, gene LARGE1, UniProt Q66PG3, EC 2.4.-.-, 2.4.2.-, 2.4.1.-
  3-O-[beta-D-GlcA-(1->3)-beta-D-Xyl-(1->4)-Rib-ol-P-Rib-ol-P-3-beta-D-GalNAc-(1->3)-beta-D-GlcNAc-(1->4)-(O-6-P-alpha-D-Man)]-Thr-[protein] + UDP-alpha-D-xylose => 3-O-[alpha-D-Xyl-(1->3)-beta-D-GlcA-(1->4)-beta-D-Xyl-(1->4)-Rib-ol-P-Rib-ol-P-3-beta-D-GalNAc-(1->3)-beta-D-GlcNAc-(1->4)-(O-6-P-alpha-D-Man)]-Thr-[protein] + UDP + H(+) [RHEA:57336]
  3-O-{(1->[3)-alpha-D-Xyl-(1->3)-beta-D-GlcA-(1->](n)-4)-beta-D-Xyl-(1->4)-Rib-ol-P-Rib-ol-P-3-beta-D-GalNAc-(1->3)-beta-D-GlcNAc-(1->4)-O-6-P-alpha-D-Man}-L-Thr-[protein] + UDP-alpha-D-glucuronate => 3-O-{beta-D-GlcA-(1->[3)-alpha-D-Xyl-(1->3)-beta-D-GlcA-(1->](n)-4)-beta-D-Xyl-(1->4)-Rib-ol-P-Rib-ol-P-3-beta-D-GalNAc-(1->3)-beta-D-GlcNAc-(1->4)-O-6-P-alpha-D-Man}-L-Thr-[protein] + UDP + H(+) [RHEA:67924]
  3-O-{beta-D-GlcA-(1->[3)-alpha-D-Xyl-(1->3)-beta-D-GlcA-(1->](n)-4)-beta-D-Xyl-(1->4)-Rib-ol-P-Rib-ol-P-3-beta-D-GalNAc-(1->3)-beta-D-GlcNAc-(1->4)-O-6-P-alpha-D-Man}-L-Thr-[protein] + UDP-alpha-D-xylose => 3-O-{(1->[3)-alpha-D-Xyl-(1->3)-beta-D-GlcA-(1->](n+1)-4)-beta-D-Xyl-(1->4)-Rib-ol-P-Rib-ol-P-3-beta-D-GalNAc-(1->3)-beta-D-GlcNAc-(1->4)-O-6-P-alpha-D-Man}-L-Thr-[protein] + UDP + H(+) [RHEA:68368]
  Cofactors: Mn(2+)
  Location: Golgi apparatus membrane; Single-pass type II membrane protein
  Evidence for the pathway: by similarity
Member: Xylosyl- and glucuronyltransferase LARGE2s, gene LARGE2, UniProt Q66PG4, EC 2.4.-.-, 2.4.2.-, 2.4.1.-
  3-O-[beta-D-GlcA-(1->3)-beta-D-Xyl-(1->4)-Rib-ol-P-Rib-ol-P-3-beta-D-GalNAc-(1->3)-beta-D-GlcNAc-(1->4)-(O-6-P-alpha-D-Man)]-Thr-[protein] + UDP-alpha-D-xylose => 3-O-[alpha-D-Xyl-(1->3)-beta-D-GlcA-(1->4)-beta-D-Xyl-(1->4)-Rib-ol-P-Rib-ol-P-3-beta-D-GalNAc-(1->3)-beta-D-GlcNAc-(1->4)-(O-6-P-alpha-D-Man)]-Thr-[protein] + UDP + H(+) [RHEA:57336]
  3-O-{(1->[3)-alpha-D-Xyl-(1->3)-beta-D-GlcA-(1->](n)-4)-beta-D-Xyl-(1->4)-Rib-ol-P-Rib-ol-P-3-beta-D-GalNAc-(1->3)-beta-D-GlcNAc-(1->4)-O-6-P-alpha-D-Man}-L-Thr-[protein] + UDP-alpha-D-glucuronate => 3-O-{beta-D-GlcA-(1->[3)-alpha-D-Xyl-(1->3)-beta-D-GlcA-(1->](n)-4)-beta-D-Xyl-(1->4)-Rib-ol-P-Rib-ol-P-3-beta-D-GalNAc-(1->3)-beta-D-GlcNAc-(1->4)-O-6-P-alpha-D-Man}-L-Thr-[protein] + UDP + H(+) [RHEA:67924]
  3-O-{beta-D-GlcA-(1->[3)-alpha-D-Xyl-(1->3)-beta-D-GlcA-(1->](n)-4)-beta-D-Xyl-(1->4)-Rib-ol-P-Rib-ol-P-3-beta-D-GalNAc-(1->3)-beta-D-GlcNAc-(1->4)-O-6-P-alpha-D-Man}-L-Thr-[protein] + UDP-alpha-D-xylose => 3-O-{(1->[3)-alpha-D-Xyl-(1->3)-beta-D-GlcA-(1->](n+1)-4)-beta-D-Xyl-(1->4)-Rib-ol-P-Rib-ol-P-3-beta-D-GalNAc-(1->3)-beta-D-GlcNAc-(1->4)-O-6-P-alpha-D-Man}-L-Thr-[protein] + UDP + H(+) [RHEA:68368]
  Cofactors: Mn(2+)
  Location: Golgi apparatus membrane; Single-pass type II membrane protein
  Function: Bifunctional glycosyltransferase with both alpha-1,3-xylosyltransferase and beta-1,3-glucuronyltransferase activities involved in the maturation of alpha-dystroglycan (DAG1) by glycosylation leading to DAG1 binding to laminin G-like domain-containing extracellular proteins with high affinity and in a phosphorylated-O-mannosyl trisaccharide dependent manner. Elongates the glucuronyl-beta-1,4-xylose-beta disaccharide primer structure by adding repeating units [-3-Xylose-alpha-1,3-GlcA-beta-1-] to produce a heteropolysaccharide (By similarity). Supports the maturation of DAG1 more effectively than LARGE1 (By similarity). In addition, can modify both heparan sulfate (HS)- and chondroitin/dermatan sulfate (CS/DS)-proteoglycans (PGs), namely GPC4, with a glycosaminoglycan (GAG)-like polysaccharide composed of xylose and glucuronic acid to confer laminin binding (By similarity).
  Evidence for the pathway: by similarity
Member: Dolichyl-diphosphooligosaccharide--protein glycosyltransferase subunit MAGT1, gene MAGT1, UniProt Q5ZJ06
  Location: Cell membrane; Multi-pass membrane protein. Endoplasmic reticulum. Endoplasmic reticulum membrane; Multi-pass membrane protein
  Function: Accessory component of the STT3B-containing form of the N-oligosaccharyl transferase (OST) complex which catalyzes the transfer of a high mannose oligosaccharide from a lipid-linked oligosaccharide donor to an asparagine residue within an Asn-Xaa-Ser/Thr consensus motif in nascent polypeptide chains. Involved in N-glycosylation of STT3B-dependent substrates. Specifically required for the glycosylation of a subset of acceptor sites that are near cysteine residues; in this function seems to act redundantly with TUSC3. In its oxidized form proposed to form transient mixed disulfides with a glycoprotein substrate to facilitate access of STT3B to the unmodified acceptor site. Also has oxidoreductase-independent functions in the STT3B-containing OST complex possibly involving substrate recognition. Could indirectly play a role in Mg(2+) transport in epithelial cells.
  Evidence for the pathway: by similarity
Member: Alpha-1,3-mannosyl-glycoprotein 4-beta-N-acetylglucosaminyltransferase A, gene MGAT4A, UniProt Q5F407, EC 2.4.1.145
  N(4)-{beta-D-GlcNAc-(1->2)-alpha-D-Man-(1->3)-[beta-D-GlcNAc-(1->2)-alpha-D-Man-(1->6)]-beta-D-Man-(1->4)-beta-D-GlcNAc-(1->4)-beta-D-GlcNAc}-L-asparaginyl-[protein] + UDP-N-acetyl-alpha-D-glucosamine => N(4)-{beta-D-GlcNAc-(1->2)-[beta-D-GlcNAc-(1->4)]-alpha-D-Man-(1->3)-[beta-D-GlcNAc-(1->2)-alpha-D-Man-(1->6)]-beta-D-Man-(1->4)-beta-D-GlcNAc-(1->4)-beta-D-GlcNAc}-L-asparaginyl-[protein] + UDP + H(+) [RHEA:16057]
  an N(4)-{beta-D-GlcNAc-(1->2)-alpha-D-Man-(1->3)-[alpha-D-Man-(1->6)]-beta-D-Man-(1->4)-beta-D-GlcNAc-(1->4)-beta-D-GlcNAc}-L-asparaginyl-[protein] + UDP-N-acetyl-alpha-D-glucosamine => an N(4)-{beta-D-GlcNAc-(1->2)-[beta-D-GlcNAc-(1->4)]-alpha-D-Man-(1->3)-[alpha-D-Man-(1->6)]-beta-D-Man-(1->4)-beta-D-GlcNAc-(1->4)-beta-D-GlcNAc}-L-asparaginyl-[protein] + UDP + H(+) [RHEA:69615]
  an N(4)-{beta-D-GlcNAc-(1->2)-alpha-D-Man-(1->3)-[beta-D-GlcNAc-(1->2)-[beta-D-GlcNAc-(1->6)]-alpha-D-Man-(1->6)]-beta-D-Man-(1->4)-beta-D-GlcNAc-(1->4)-beta-D-GlcNAc}-L-asparaginyl-[protein] + UDP-N-acetyl-alpha-D-glucosamine => an N(4)-{beta-D-GlcNAc-(1->2)-[beta-D-GlcNAc-(1->4)]-alpha-D-Man-(1->3)-[beta-D-GlcNAc-(1->2)-[beta-D-GlcNAc-(1->6)]-alpha-D-Man-(1->6)]-beta-D-Man-(1->4)-beta-D-GlcNAc-(1->4)-beta-D-GlcNAc}-L-asparaginyl-[protein] + UDP + H(+) [RHEA:69619]
  an N(4)-{beta-D-GlcNAc-(1->2)-alpha-D-Man-(1->3)-[beta-D-GlcNAc-(1->2)-alpha-D-Man-(1->6)]-beta-D-Man-(1->4)-beta-D-GlcNAc-(1->4)-[alpha-L-Fuc-(1->6)]-beta-D-GlcNAc}-L-asparaginyl-[protein] + UDP-N-acetyl-alpha-D-glucosamine => N(4)-{beta-D-GlcNAc-(1->2)-[beta-D-GlcNAc-(1->4)]-alpha-D-Man-(1->3)-[beta-D-GlcNAc-(1->2)-alpha-D-Man-(1->6)]-beta-D-Man-(1->4)-beta-D-GlcNAc-(1->4)-[alpha-L-Fuc-(1->6)]-beta-D-GlcNAc}-asparaginyl-[protein] + UDP + H(+) [RHEA:69623]
  an N(4)-{beta-D-GlcNAc-(1->2)-alpha-D-Man-(1->3)-[beta-D-Gal-(1->4)-beta-D-GlcNAc-(1->2)-alpha-D-Man-(1->6)]-beta-D-Man-(1->4)-beta-D-GlcNAc-(1->4)-beta-D-GlcNAc}-L-asparaginyl-[protein] + UDP-N-acetyl-alpha-D-glucosamine => an N(4)-{beta-D-GlcNAc-(1->2)-[beta-D-GlcNAc-(1->4)]-alpha-D-Man-(1->3)-[beta-D-Gal-(1->4)-beta-D-GlcNAc-(1->2)-alpha-D-Man-(1->6)]-beta-D-Man-(1->4)-beta-D-GlcNAc-(1->4)-beta-D-GlcNAc}-L-asparaginyl-[protein] + UDP + H(+) [RHEA:69627]
  N(4)-{beta-D-GlcNAc-(1->2)-alpha-D-Man-(1->3)-[alpha-D-Man-(1->3)-{alpha-D-Man-(1->6)}-alpha-D-Man-(1->6)]-beta-D-Man-(1->4)-beta-D-GlcNAc-(1->4)-beta-D-GlcNAc}-asparaginyl-[protein] + UDP-N-acetyl-alpha-D-glucosamine => N(4)-{beta-D-GlcNAc-(1->2)-[beta-D-GlcNAc-(1->4)]-alpha-D-Man-(1->3)-[alpha-D-Man-(1->3)-{alpha-D-Man-(1->6)}-alpha-D-Man-(1->6)]-beta-D-Man-(1->4)-beta-D-GlcNAc-(1->4)-beta-D-GlcNAc}-asparaginyl-[protein] + UDP + H(+) [RHEA:69631]
  N(4)-{beta-D-GlcNAc-(1->2)-alpha-D-Man-(1->3)-beta-D-Man-(1->4)-beta-D-GlcNAc-(1->4)-beta-D-GlcNAc}-asparaginyl-[protein] + UDP-N-acetyl-alpha-D-glucosamine => N(4)-{beta-D-GlcNAc-(1->2)-[beta-D-GlcNAc-(1->4)]-alpha-D-Man-(1->3)-beta-D-Man-(1->4)-beta-D-GlcNAc-(1->4)-beta-D-GlcNAc}-asparaginyl-[protein] + UDP + H(+) [RHEA:69635]
  Cofactors: a divalent metal cation
  Regulation: Inhibited by UDP.
  Location: Golgi apparatus membrane; Single-pass type II membrane protein. [Alpha-1,3-mannosyl-glycoprotein 4-beta-N-acetylglucosaminyltransferase A soluble form]: Secreted
  Evidence for the pathway: by similarity
Member: Alpha-1,6-mannosyl-glycoprotein 4-beta-N-acetylglucosaminyltransferase, gene MGAT4C, UniProt Q9DGD1, EC 2.4.1.201
  N(4)-{beta-D-GlcNAc-(1->2)-[beta-D-GlcNAc-(1->4)]-alpha-D-Man-(1->3)-[beta-D-GlcNAc-(1->2)-[beta-D-GlcNAc-(1->6)]-alpha-D-Man-(1->6)]-beta-D-Man-(1->4)-beta-D-GlcNAc-(1->4)-beta-D-GlcNAc}-L-asparaginyl-[protein] + UDP-N-acetyl-alpha-D-glucosamine => N(4)-{beta-D-GlcNAc-(1->2)-[beta-D-GlcNAc-(1->4)]-alpha-D-Man-(1->3)-[beta-D-GlcNAc-(1->2)-[beta-D-GlcNAc-(1->4)]-[beta-D-GlcNAc-(1->6)]-alpha-D-Man-(1->6)]-beta-D-Man-(1->4)-beta-D-GlcNAc-(1->4)-beta-D-GlcNAc}-L-asparaginyl-[protein] + UDP + H(+) [RHEA:19945] PMID:10903319, PMID:10962001, PMID:16428802
  an N(4)-{beta-D-GlcNAc-(1->2)-alpha-D-Man-(1->3)-[beta-D-GlcNAc-(1->2)-[beta-D-GlcNAc-(1->6)]-alpha-D-Man-(1->6)]-beta-D-Man-(1->4)-beta-D-GlcNAc-(1->4)-beta-D-GlcNAc}-L-asparaginyl-[protein] + UDP-N-acetyl-alpha-D-glucosamine => an N(4)-{beta-D-GlcNAc-(1->2)-alpha-D-Man-(1->3)-[beta-D-GlcNAc-(1->2)-[beta-D-GlcNAc-(1->4)]-[beta-D-GlcNAc-(1->6)]-alpha-D-Man-(1->6)]-beta-D-Man-(1->4)-beta-D-GlcNAc-(1->4)-beta-D-GlcNAc}-L-asparaginyl-[protein] + UDP + H(+) [RHEA:84303] PMID:10903319, PMID:16428802, PMID:10962001
  Cofactors: a divalent metal cation
  Location: Golgi apparatus membrane; Single-pass type II membrane protein
  Evidence for the pathway: curator inference (PMID:16428802)
Member: Oligosaccharyltransferase complex subunit OSTC, gene OSTC, UniProt Q5ZJR3
  Location: Membrane; Multi-pass membrane protein
  Function: Specific component of the STT3A-containing form of the oligosaccharyl transferase (OST) complex that catalyzes the initial transfer of a defined glycan (Glc(3)Man(9)GlcNAc(2) in eukaryotes) from the lipid carrier dolichol-pyrophosphate to an asparagine residue within an Asn-Xaa-Ser/Thr consensus motif in nascent polypeptide chains, the first step in protein N-glycosylation. N-glycosylation occurs cotranslationally and the complex associates with the Sec61 complex at the channel-forming translocon complex that mediates protein translocation across the endoplasmic reticulum (ER). All subunits are required for a maximal enzyme activity.
  Evidence for the pathway: by similarity
Member: GDP-fucose protein O-fucosyltransferase 3, gene POFUT3, UniProt Q8AWB5, EC 2.4.1.221
  L-threonyl-[protein] + GDP-beta-L-fucose => 3-O-(alpha-L-fucosyl)-L-threonyl-[protein] + GDP + H(+) [RHEA:70491]
  L-seryl-[protein] + GDP-beta-L-fucose => 3-O-(alpha-L-fucosyl)-L-seryl-[protein] + GDP + H(+) [RHEA:63644]
  Location: Endoplasmic reticulum membrane; Single-pass type II membrane protein
  Evidence for the pathway: by similarity
Member: GDP-fucose protein O-fucosyltransferase 4, gene POFUT4, UniProt Q8AWC7, EC 2.4.1.221
  L-threonyl-[protein] + GDP-beta-L-fucose => 3-O-(alpha-L-fucosyl)-L-threonyl-[protein] + GDP + H(+) [RHEA:70491]
  L-seryl-[protein] + GDP-beta-L-fucose => 3-O-(alpha-L-fucosyl)-L-seryl-[protein] + GDP + H(+) [RHEA:63644]
  Location: Endoplasmic reticulum membrane; Single-pass type II membrane protein
  Evidence for the pathway: by similarity
Member: Protein O-linked-mannose beta-1,4-N-acetylglucosaminyltransferase 2, gene POMGNT2, UniProt Q5NDE8, EC 2.4.1.312
  3-O-(alpha-D-mannosyl)-L-threonyl-[protein] + UDP-N-acetyl-alpha-D-glucosamine = 3-O-(N-acetyl-beta-D-glucosaminyl-(1->4)-alpha-D-mannosyl)-L-threonyl-[protein] + UDP + H(+) [RHEA:37663]
  Location: Endoplasmic reticulum membrane; Single-pass type II membrane protein
  Function: O-linked mannose beta-1,4-N-acetylglucosaminyltransferase that transfers UDP-N-acetyl-D-glucosamine to the 4-position of the mannose to generate N-acetyl-D-glucosamine-beta-1,4-O-D-mannosylprotein. Involved in the biosynthesis of the phosphorylated O-mannosyl trisaccharide (N-acetylgalactosamine-beta-3-N-acetylglucosamine-beta-4-(phosphate-6-)mannose), a carbohydrate structure present in alpha-dystroglycan (DAG1), which is required for binding laminin G-like domain-containing extracellular proteins with high affinity (By similarity).
  Evidence for the pathway: by similarity
Member: Dolichyl-diphosphooligosaccharide--protein glycosyltransferase subunit 1, gene RPN1, UniProt P80896
  Location: Endoplasmic reticulum membrane; Single-pass type I membrane protein
  Function: Subunit of the oligosaccharyl transferase (OST) complex that catalyzes the initial transfer of a defined glycan (Glc(3)Man(9)GlcNAc(2) in eukaryotes) from the lipid carrier dolichol-pyrophosphate to an asparagine residue within an Asn-Xaa-Ser/Thr consensus motif in nascent polypeptide chains, the first step in protein N-glycosylation. N-glycosylation occurs cotranslationally and the complex associates with the Sec61 complex at the channel-forming translocon complex that mediates protein translocation across the endoplasmic reticulum (ER). All subunits are required for a maximal enzyme activity.
  Evidence for the pathway: by similarity
Member: Dolichyl-diphosphooligosaccharide--protein glycosyltransferase subunit 2, gene RPN2, UniProt P80897
  Location: Endoplasmic reticulum. Endoplasmic reticulum membrane; Multi-pass membrane protein
  Function: Subunit of the oligosaccharyl transferase (OST) complex that catalyzes the initial transfer of a defined glycan (Glc(3)Man(9)GlcNAc(2) in eukaryotes) from the lipid carrier dolichol-pyrophosphate to an asparagine residue within an Asn-Xaa-Ser/Thr consensus motif in nascent polypeptide chains, the first step in protein N-glycosylation. N-glycosylation occurs cotranslationally and the complex associates with the Sec61 complex at the channel-forming translocon complex that mediates protein translocation across the endoplasmic reticulum (ER). All subunits are required for a maximal enzyme activity.
  Evidence for the pathway: by similarity
Member: CMP-N-acetylneuraminate-beta-galactosamide-alpha-2,3-sialyltransferase 1, gene ST3GAL1, UniProt Q11200, EC 2.4.3.4
  a beta-D-galactosyl-(1->3)-N-acetyl-alpha-D-galactosaminyl derivative + CMP-N-acetyl-beta-neuraminate = an N-acetyl-alpha-neuraminyl-(2->3)-beta-D-galactosyl-(1->3)-N-acetyl-alpha-D-galactosaminyl derivative + CMP + H(+) [RHEA:21616]
  Location: Golgi apparatus, Golgi stack membrane; Single-pass type II membrane protein. Secreted
Member: Beta-galactoside alpha-2,6-sialyltransferase 1, gene ST6GAL1, UniProt Q92182, EC 2.4.3.1
  a beta-D-galactoside + CMP-N-acetyl-beta-neuraminate = an N-acetyl-alpha-neuraminyl-(2->6)-beta-D-galactosyl derivative + CMP + H(+) [RHEA:52104] PMID:8307003
  Location: Golgi apparatus, Golgi stack membrane; Single-pass type II membrane protein. Secreted
  Function: Transfers sialic acid from CMP-sialic acid to galactose-containing acceptor substrates.
  Evidence for the pathway: experimental (PMID:8307003)
Member: Alpha-N-acetylgalactosaminide alpha-2,6-sialyltransferase 1, gene ST6GALNAC1, UniProt Q92183, EC 2.4.3.3
  a beta-D-galactosyl-(1->3)-N-acetyl-alpha-D-galactosaminyl derivative + CMP-N-acetyl-beta-neuraminate => a beta-D-galactosyl-(1->3)-[N-acetyl-alpha-neuraminyl-(2->6)]-N-acetyl-alpha-D-galactosaminyl derivative + CMP + H(+) [RHEA:11136] PMID:8288607
  a 3-O-[N-acetyl-alpha-D-galactosaminyl]-L-seryl-[protein] + CMP-N-acetyl-beta-neuraminate => a 3-O-[N-acetyl-alpha-neuraminosyl-(2->6)-N-acetyl-alpha-D-galactosaminyl]-L-seryl-[protein] + CMP + H(+) [RHEA:81647]
  a 3-O-[N-acetyl-alpha-D-galactosaminyl]-L-threonyl-[protein] + CMP-N-acetyl-beta-neuraminate => a 3-O-[N-acetyl-alpha-neuraminosyl-(2->6)-N-acetyl-alpha-D-galactosaminyl]-L-threonyl-[protein] + CMP + H(+) [RHEA:81643] PMID:12010048
  a 3-O-[beta-D-galactosyl-(1->3)-N-acetyl-alpha-D-galactosaminyl]-L-seryl-[protein] + CMP-N-acetyl-beta-neuraminate => a 3-O-{beta-D-galactosyl-(1->3)-[N-acetyl-alpha-neuraminosyl-(2->6)]-N-acetyl-alpha-D-galactosaminyl}-L-seryl-[protein] + CMP + H(+) [RHEA:81655]
  a 3-O-[beta-D-galactosyl-(1->3)-N-acetyl-alpha-D-galactosaminyl]-L-threonyl-[protein] + CMP-N-acetyl-beta-neuraminate => a 3-O-{beta-D-galactosyl-(1->3)-[N-acetyl-alpha-neuraminosyl-(2->6)]-N-acetyl-alpha-D-galactosaminyl}-L-threonyl-[protein] + CMP + H(+) [RHEA:81651] PMID:12010048
  a 3-O-[N-acetyl-alpha-neuraminyl-(2->3)-beta-D-galactosyl-(1->3)-N-acetyl-alpha-D-galactosaminyl]-L-threonyl-[protein] + CMP-N-acetyl-beta-neuraminate => a 3-O-{alpha-Neu5Ac-(2->3)-beta-D-Gal-(1->3)-[alpha-Neu5Ac-(2->6)]-alpha-D-GalNAc}-L-threonyl-[protein] + CMP + H(+) [RHEA:81659] PMID:12010048
  Location: Golgi apparatus membrane; Single-pass type II membrane protein
  Evidence for the pathway: experimental (PMID:8288607)
Member: Alpha-N-acetylgalactosaminide alpha-2,6-sialyltransferase 2, gene ST6GALNAC2, UniProt Q92184, EC 2.4.3.3
  a beta-D-galactosyl-(1->3)-N-acetyl-alpha-D-galactosaminyl derivative + CMP-N-acetyl-beta-neuraminate => a beta-D-galactosyl-(1->3)-[N-acetyl-alpha-neuraminyl-(2->6)]-N-acetyl-alpha-D-galactosaminyl derivative + CMP + H(+) [RHEA:11136] PMID:8034663
  a 3-O-[N-acetyl-alpha-D-galactosaminyl]-L-threonyl-[protein] + CMP-N-acetyl-beta-neuraminate => a 3-O-[N-acetyl-alpha-neuraminosyl-(2->6)-N-acetyl-alpha-D-galactosaminyl]-L-threonyl-[protein] + CMP + H(+) [RHEA:81643]
  a 3-O-[N-acetyl-alpha-neuraminyl-(2->3)-beta-D-galactosyl-(1->3)-N-acetyl-alpha-D-galactosaminyl]-L-threonyl-[protein] + CMP-N-acetyl-beta-neuraminate => a 3-O-{alpha-Neu5Ac-(2->3)-beta-D-Gal-(1->3)-[alpha-Neu5Ac-(2->6)]-alpha-D-GalNAc}-L-threonyl-[protein] + CMP + H(+) [RHEA:81659]
  Location: Golgi apparatus membrane; Single-pass type II membrane protein
  Evidence for the pathway: experimental (PMID:8034663)
Member: Dolichyl-diphosphooligosaccharide--protein glycosyltransferase subunit TMEM258, gene TMEM258, UniProt Q76LT9
  Location: Membrane; Multi-pass membrane protein. Endoplasmic reticulum. Cytoplasm
  Function: Subunit of the oligosaccharyl transferase (OST) complex that catalyzes the initial transfer of a defined glycan (Glc(3)Man(9)GlcNAc(2) in eukaryotes) from the lipid carrier dolichol-pyrophosphate to an asparagine residue within an Asn-Xaa-Ser/Thr consensus motif in nascent polypeptide chains, the first step in protein N-glycosylation. N-glycosylation occurs cotranslationally and the complex associates with the Sec61 complex at the channel-forming translocon complex that mediates protein translocation across the endoplasmic reticulum (ER). All subunits are required for a maximal enzyme activity.
  Evidence for the pathway: by similarity
